MNXR120226: reaction in the MetaNetX namespace

Reaction: UDP + beta-D-glucuronosyl-(1->4)-beta-D-glucuronosyl-(1->4)-alpha-D-glucosyl-(C55 omega-saturated dolichyl phosphate) + H(+) = UDP-alpha-D-glucuronate + beta-D-glucuronosyl-(1->4)-alpha-D-glucosyl-(C55 omega-saturated dolichyl phosphate)
Mass and charge balanced.
Compounds:
- UDP (MNXM1102128; chebi:58223), C9H11N2O12P2, charge -3, SMILES O=C1C=CN([C@@H]2O[C@H](COP(=O)([O-])OP(=O)([O-])[O-])[C@@H](O)[C@H]2O)C(=O)N1
- beta-D-glucuronosyl-(1->4)-beta-D-glucuronosyl-(1->4)-alpha-D-glucosyl-(C55 omega-saturated dolichyl phosphate) (MNXM148105; metacycM:CPD-17891), C73H118O21P, charge -3, SMILES C/C(=C/CC/C(C)=C\CC/C(C)=C\CC/C(C)=C\CCC(C)CCOP(=O)([O-])O[C@H]1O[C@H](CO)[C@@H](O[C@@H]2O[C@H](C(=O)[O-])[C@@H](O[C@@H]3O[C@H](C(=O)[O-])[C@@H](O)[C@H](O)[C@H]3O)[C@H](O)[C@H]2O)[C@H](O)[C@H]1O)CC/C=C(/C)CC/C=C(/C)CC/C=C(/C)CC/C=C(\C)CC/C=C(\C)CCCC(C)C
- H(+) (MNXM1; mnx:PROTON), H, charge 1, SMILES [H+]
- UDP-alpha-D-glucuronate (MNXM1104890; chebi:58052), C15H19N2O18P2, charge -3, SMILES O=C1C=CN([C@@H]2O[C@H](COP(=O)([O-])OP(=O)([O-])O[C@H]3O[C@H](C(=O)[O-])[C@@H](O)[C@H](O)[C@H]3O)[C@@H](O)[C@H]2O)C(=O)N1
- beta-D-glucuronosyl-(1->4)-alpha-D-glucosyl-(C55 omega-saturated dolichyl phosphate) (MNXM148106; metacycM:CPD-17892), C67H111O15P, charge -2, SMILES C/C(=C/CC/C(C)=C\CC/C(C)=C\CC/C(C)=C\CCC(C)CCOP(=O)([O-])O[C@H]1O[C@H](CO)[C@@H](O[C@@H]2O[C@H](C(=O)[O-])[C@@H](O)[C@H](O)[C@H]2O)[C@H](O)[C@H]1O)CC/C=C(/C)CC/C=C(/C)CC/C=C(/C)CC/C=C(\C)CC/C=C(\C)CCCC(C)C
EC numbers: 2.4.1

The same reaction in each source database:
- MetaCyc RXN-16598: UDP-alpha-D-glucuronate + beta-D-glucuronosyl-(1->4)-alpha-D-glucosyl-(C55 omega-saturated dolichyl phosphate) => UDP + beta-D-glucuronosyl-(1->4)-beta-D-glucuronosyl-(1->4)-alpha-D-glucosyl-(C55 omega-saturated dolichyl phosphate) + H+
- ModelSEED rxn41290: UDPglucuronate + beta-D-GlcA-(1->4)-beta-D-Glc-DolP = UDP + beta-D-GlcA-(1->4)-beta-D-GlcA-(1->4)-beta-D-Glc-DolP
